NR6A1
Organism: Homo sapiens
Identifier: Q15406
Protein name: Nuclear receptor subfamily 6 group A member 1

Regulation collected from pathway and interaction resources:
- AR (Androgen receptor) regulates transcription of NR6A1 [HTRIdb; PMID 20610535]
- TP73 (Tumor protein p73) regulates transcription of NR6A1 [HTRIdb; PMID 21245298]
- Binding partners, no direction known: GNB5 [HPRD, SPIKE; PMID 16169070]; NCOR1 [HINT, HPRD, SPIKE; PMID 10940306, 17416745, 16713569]; UIMC1 [HINT, HPRD; PMID 12080054, 17416745]

Intercellular roles and location: intracellular, receptor